Immune Escape and Resistance to Checkpoint Inhibitor Therapies in Mismatch Repair Deficient Metastatic Colorectal Cancers
Mechanisms of Immune Escape and Resistance to Checkpoint Inhibitor Therapies in Mismatch Repair Deficient Metastatic Colorectal Cancers. Vito Amodio, et al. Cancers (Basel). 2021 Jun;13(11):2638. PMC8199207, F2

Cytosolic DNA and cGas-STING pathway activation lead to a strong immune response triggered by an antigen- and INF-mediated activation of adaptive immune compartments. The contribution of neoantigens to tumor regression of MSI tumors upon CPIs is a matter of fact. However, recent findings demonstrated that cytosolic DNA accumulation occurs in MSI cancer cells []. As consequence of this biochemical process, the cGAS-STING pathway is activated, resulting in the induction of type I INF mediated response and leading to the secretion of pro-inflammatory cytokines that sustain and foster anti-tumor response through multiple mechanisms. These findings lead to emergent strategies to trigger an immune response and to enroll patients with a positive predictive response to CPIs (PD-1/PD-L1 and CTLA-4). Created with BioRender.com.

Text mining of the figure suggests these Homo sapiens genes: CD4, CGAS, IRF3
